Text mining of the figure suggests these Homo sapiens genes: TBC1D7, TSC1, TSC2, RHEB, MTOR, MLST8, ULK1, BACE1
Text mining of the figure suggests these Mus musculus genes: Tbc1d7, Tsc1, Tsc2, Rheb, Mtor, tor, Mlst8, Ulk1, Bace1

Caption: Rheb-mTORC1 signaling pathway in neurodegeneration. Binding of growth factors, such as insulin or insulin-like growth factor (IGF), to receptors stimulates PI3K signaling. The activity of PI3K-AKT mediates the activation of Rheb-mTORC1 by disinhibiting the Rheb-inhibiting TCS complex. Fully activated Rheb-mTORC1 phosphorylates S6K-1 or 4E-BP1 activate the protein of the translation machinery. In neurodegenerative diseases, Rheb-mTORC1 has negative effects, such as inhibition of autophagy, but promotes cell growth, regeneration, and neuroprotection by regulating the expression of neurotrophic factors, exon regeneration, and anti-apoptosis. In addition, Rheb inhibits Aβ formation through the induction of lysosomal and proteasomal degradation by binding to beta-secretase 1 (BACE) in Alzheimer’s disease (AD) conditions.
Paper: Therapeutic Potential of AAV1-Rheb(S16H) Transduction against Neurodegenerative Diseases. Youngpyo Nam, et al. Int J Mol Sci. 2021 Mar;22(6):3064. PMC8002454, F1
Pathway figure: Rheb-mTORC1 signaling pathway in neurodegeneration
